Disease: Pseudofolliculitis barbae
KEGG disease H00672
Category: Skin disease

Pseudofolliculitis barbae is a common skin disorder occurring predominantly in males of African origin, characterized by acneiform papules and pustules that result in keloidal scarring localized to the facial and submental regions. It is caused when highly curved hair shafts repenetrate the skin. A single nucleotide polymorphism in KRT75, which leads to a disruptive Ala12Thr substitution, has been demonstrated in the disease.

[Genes]
  KRT75 (keratin 75)

[Classification]
  Human diseases in ICD-11 classification > 14 Diseases of the skin > Skin disorders involving specific cutaneous structures > Disorders of the epidermis and epidermal appendages > Disorders of the hair follicle > ED9Y  Other specified disorders involving the hair follicle

[Cross-references]
  ICD-11: ED9Y
  MeSH: C563016
  OMIM: 612318

[References]
  Winter H et al. An unusual Ala12Thr polymorphism in the 1A alpha-helical segment of the companion layer-specific keratin K6hf: evidence for a risk factor in the etiology of the common hair disorder pseudofolliculitis barbae. J Invest Dermatol 122:652-7 (2004) doi:10.1111/j.0022-202X.2004.22309.x
  Quarles FN et al. Pseudofolliculitis barbae. Dermatol Ther 20:133-6 (2007) doi:10.1111/j.1529-8019.2007.00124.x
  Bridgeman-Shah S. The medical and surgical therapy of pseudofolliculitis barbae. Dermatol Ther 17:158-63 (2004) doi:10.1111/j.1396-0296.2004.04016.x
